Reaction: S-adenosyl-L-homocysteine (MNXM1102167) + vanillylmandelic acid (MNXM1371258) = S-adenosyl-L-methionine (MNXM1363767) + (R)-3,4-dihydroxymandelate (MNXM3473)
Mass and charge balanced.
Compounds:
- S-adenosyl-L-homocysteine (MNXM1102167; chebi:57856), C14H20N6O5S, charge 0, SMILES NC1=NC=NC2=C1N=CN2[C@@H]1O[C@H](CSCC[C@H]([NH3+])C(=O)[O-])[C@@H](O)[C@H]1O
- vanillylmandelic acid (MNXM1371258; chebi:20106), C9H10O5, charge 0, SMILES COC1=C(O)C=CC(C(O)C(=O)O)=C1
- S-adenosyl-L-methionine (MNXM1363767; chebi:59789), C15H23N6O5S, charge 1, SMILES C[S+](CC[C@H]([NH3+])C(=O)[O-])C[C@H]1O[C@@H](N2C=NC3=C2N=CN=C3N)[C@H](O)[C@@H]1O
- (R)-3,4-dihydroxymandelate (MNXM3473; chebi:180944), C8H7O5, charge -1, SMILES O=C([O-])[C@H](O)C1=CC(O)=C(O)C=C1

The same reaction in each source database:
- BiGG: S-Adenosyl-L-homocysteine + H+ + 3-Methoxy-4-hydroxymandelate = S-Adenosyl-L-methionine + 3,4-Dihydroxymandelate
- KEGG: S-Adenosyl-L-methionine + 3,4-Dihydroxymandelate <=> S-Adenosyl-L-homocysteine + 3-Methoxy-4-hydroxymandelate

Names: Catechol O-Methyltransferase; S-adenosyl-L-methionine:catechol O-methyltransferase; catechol O-methyltransferase
EC numbers: 2.1.1.6 (catechol O-methyltransferase)
Source identifiers: BiGG HMR_6755, KEGG R04887
MetaNetX MNXR198531
